bifenthrin
Aphis gossypii, Comparative Toxicogenomics Database, MeSH C099952

Effects on cell and tissue processes:
- [Piperonyl Butoxide results in increased response to insecticide] which results in increased susceptibility to bifenthrin, in Tissues (PMID 28456311)
- [spirotetramat results in decreased response to insecticide] which results in decreased susceptibility to bifenthrin, in Tissues (PMID 28456311)
- [triphenyl phosphate results in increased response to insecticide] which results in increased susceptibility to bifenthrin, in Tissues (PMID 28456311)
